Proposed model of mitochondrial XIAP action in relation to the canonical MOMP pathway
Bax/Bak-dependent, Drp1-independent Targeting of X-linked Inhibitor of Apoptosis Protein (XIAP) into Inner Mitochondrial Compartments Counteracts Smac/DIABLO-dependent Effector Caspase Activation. Anne Hamacher-Brady, et al. J Biol Chem. 2015 Sep 4;290(36):22005-22018. PMC4571954, FIGURE 7

Proposed model of mitochondrial XIAP action in relation to the canonical MOMP pathway. During intrinsic apoptosis signaling, mitochondria contribute to the progression of apoptosis through the release of pro-apoptotic proteins, including cytochrome c and Smac, from the intermembrane space to the cytosol. This is accomplished via Bcl-2 family of protein-regulated MOMP (indicated by solid lines). In the cytosol, cytochrome c promotes caspase activation through apoptosome complex formation, and Smac inhibits XIAP to relieve caspase suppression. In parallel, BH3-only protein activity or mitochondrial bioenergetics stress in combination with high XIAP levels induced a pro-survival XIAP-mediated mitochondrial processing pathway (indicated by dashed lines and yellow nodes). XIAP translocates to and enters into mitochondria, where its E3 ligase activity results in ubiquitylation (Ub) of OMM and inner mitochondrial compartments. Consequently, the XIAP inhibitor Smac is degraded through concerted endolysosomal and proteasomal action (). XIAP entry into mitochondria depends on Bax/Bak and is opposed by Bcl-2/-xL. Intramitochondrial XIAP-associated Smac degradation occurs independently of Drp1-regulated cytochrome c release, i.e. uncoupled from canonical MOMP.

Text mining of the figure suggests these Homo sapiens genes: CASP4, BCL2, XIAP, CASP10, CASP3, BAX, CASP12, CASP14, BAK1, CASP2, DIABLO, CASP8, CASP1, CASP9, CASP7, CASP6, CASP5
